Pathway figure: TIE and immune checkpoint molecules regulated by ncRNAs
Paper: Noncoding RNAs: the shot callers in tumor immune escape. Lei Liu, et al. Signal Transduct Target Ther. 2020;5:102. PMC7305134, F4
Candidate Homo sapiens genes, from OCR of the figure and alias matching: MIR24-2, APC, JAK2, MIR186, BTLA, MIR28, MIR4510, ZAP70, MTOR, CD28, MIR216A, MIR27A, EIF4B, PTEN, MIR383, MIR4717, AFAP1-AS1, MIR15A, NKX2-1-AS1, CDR1-AS, SNHG14

Caption: TIE and immune checkpoint molecules regulated by ncRNAs. PD-L1 expression induced by the IFN-γ signaling pathway and PTEN/PI3K/AKT/mTOR pathway, as well as the regulation of these pathways by ncRNAs (left).T-cell-activated receptors/ligands (TCR/MHC-I and CD28/B7-1/2) and immune checkpoint molecular receptor-ligands (PD-1/PD-L1, CTLA-4/B7-1/2, BTLA/HVEM and TIM3/Gal-9) regulated by ncRNAs (middle and upper right). The red “T” symbol represents inhibitory modification
